cytidine-5'-diphosphate-glycerol biosynthesis (MetaCyc pathway)

10 reactions in ModelSEED biochemistry, ordered through shared intermediates.

1. NADH + H+ + D-Glyceraldehyde => NAD + Glycerol
  Glycerol:NAD+ oxidoreductase, rxn00763; EC 1.1.1.-, 1.1.1.1, 1.1.1.21, 1.1.1.72; dG'0 -10.6 +/- 0.6 kcal/mol (eQuilibrator)
2. NAD + Glycerol <=> NADH + H+ + Glycerone
  glycerol:NAD+ 2-oxidoreductase, rxn00762; EC 1.1.1.6; dG'0 4.1 +/- 2.3 kcal/mol (openTECR)
3. H+ + Glycerone + NADH-P-OR-NOP <=> Glycerol + NAD-P-OR-NOP
  1,3-dihydroxyacetone reductase, rxn22066; EC 1.1.1.-
4. NADP + Glycerol <=> NADPH + H+ + Glycerone
  glycerol:NADP+ 2-oxidoreductase (glycerone-forming), rxn00764; EC 1.1.1.156; dG'0 6.9 +/- 0.5 kcal/mol (eQuilibrator)
5. NADPH + H+ + D-Glyceraldehyde => NADP + Glycerol
  Glycerol:NADP+ oxidoreductase, rxn00765; EC 1.1.1.2, 1.1.1.21, 1.1.1.372, 1.1.1.72; dG'0 -8.2 +/- 0.0 kcal/mol (openTECR)
6. ATP + Glycerol <=> ADP + H+ + Glycerol 2-phosphate
  glycerol-2-phosphotransferase, rxn22068; EC 2.7.1.-; dG'0 -0.6 +/- 0.6 kcal/mol (eQuilibrator)
7. CTP + H+ + Glycerol 2-phosphate <=> PPi + CDP-2-glycerol
  glycerol-2-phosphate cytidylyltransfrase, rxn22069; EC 2.7.7.-; dG'0 -3.0 +/- 0.5 kcal/mol (eQuilibrator)
8. NADPH + H+ + L-Glycerose <=> NADP + Glycerol
  L-glyceraldehyde reductase, rxn09954; dG'0 -8.2 +/- 0.0 kcal/mol (openTECR)
9. NADH + H+ + L-Glycerose <=> NAD + Glycerol
  glyceraldehyde reductase, rxn37092; EC 1.1.1.-; dG'0 -7.9 +/- 0.5 kcal/mol (eQuilibrator)
10. H+ + CPD0-1551 + NADH-P-OR-NOP <=> Glycerol + NAD-P-OR-NOP
  glyceraldehyde reductase, rxn22067; EC 1.1.1.-

Classes: Cell Wall Biosynthesis; Cell Structure Biosynthesis